Drug group: Tixocortol
KEGG drug group DG00096

[Class]
  Anti-inflammatory
  DG01955  Corticosteroid
  DG02068  Glucocorticoid

[Members]
  D08610  Tixocortol (INN)
  D06171  Tixocortol pivalate (USAN)

[Comment]
  ATC code: A07EA05 R01AD07
